Prr13: innate immunity interactions
Curated in InnateDB. Organism: Mus musculus.

- Stat4 interacts with Prr13 (transcriptional regulation; Prr13 dna). chromatin immunoprecipitation array, CD4-positive helper T cell, PMID 19710469